Comparison of simulated and measured calcium sparks in intact skeletal muscle fibers of the frog (CellML model, repository ModelEngineering/ExplorerSB)

Publication: PMID 12198091

This CellML model runs in OpenCell and COR and the units are consistent. There are no simple figures of concentration against time in the publication to compare the CellML model simulation output against.
ABSTRACT: Calcium sparks in frog intact skeletal muscle fibers were modeled as stereotypical events that arise from a constant efflux of Ca(2+) from a point source for a fixed period of time (e.g., 2.5 pA of Ca(2+) current for 4.6 ms; 18 degrees C). The model calculates the local changes in the concentrations of free Ca(2+) and of Ca(2+) bound to the major intrinsic myoplasmic Ca(2+) buffers (troponin, ATP, parvalbumin, and the SR Ca(2+) pump) and to the Ca(2+) indicator (fluo-3). A distinctive feature of the model is the inclusion of a binding reaction between fluo-3 and myoplasmic proteins, a process that strongly affects fluo-3's Ca(2+)-reaction kinetics, its apparent diffusion constant, and hence the morphology of sparks. DeltaF/F (the change in fluo-3's fluorescence divided by its resting fluorescence) was estimated from the calculated changes in fluo-3 convolved with the microscope point-spread function. To facilitate comparisons with measured sparks, noise and other sources of variability were included in a random repetitive fashion to generate a large number of simulated sparks that could be analyzed in the same way as the measured sparks. In the initial simulations, the binding of Ca(2+) to the two regulatory sites on troponin was assumed to follow identical and independent binding reactions. These simulations failed to accurately predict the falling phase of the measured sparks. A second set of simulations, which incorporated the idea of positive cooperativity in the binding of Ca(2+) to troponin, produced reasonable agreement with the measurements. Under the assumption that the single channel Ca(2+) current of a ryanodine receptor (RYR) is 0.5-2 pA, the results suggest that 1-5 active RYRs generate an average Ca(2+) spark in a frog intact muscle fiber.
The original paper reference is cited below:
Comparison of simulated and measured calcium sparks in intact skeletal muscle fibers of the frog, S.M. Baylor, S. Hollingworth and W.K. Chandler, 2002, Journal of General Physiology, 120, 349-368. PubMed ID: 12198091

Component Ca
  values: Ca = 0.05 micromolar
  d(Ca)/dtime = k1_ * CaFluo + k2_ * CaPrFluo - (k1 * Ca * Fluo + k2 * Ca * PrFluo)
Component Fluo
  values: Fluo = 11.88 micromolar
  d(Fluo)/dtime = k3_ * PrFluo + k1_ * CaFluo - (k3 * Pr * Fluo + k1 * Ca * Fluo)
Component Pr
  values: Pr = 3000 micromolar
  d(Pr)/dtime = k4_ * CaPrFluo + k3_ * PrFluo - (k4 * Pr * CaFluo + k3 * Pr * Fluo)
Component PrFluo
  values: PrFluo = 88.12 micromolar
  d(PrFluo)/dtime = k3 * Pr * Fluo + k2_ * CaPrFluo - (k3_ * PrFluo + k2 * Ca * PrFluo)
Component CaFluo
  values: CaFluo = 0.01 micromolar
  d(CaFluo)/dtime = k1 * Ca * Fluo + k4_ * CaPrFluo - (k1_ * CaFluo + k4 * Pr * CaFluo)
Component CaPrFluo
  values: CaPrFluo = 0.01 micromolar
  d(CaPrFluo)/dtime = k4 * Pr * CaFluo + k2 * Ca * PrFluo - (k4_ * CaPrFluo + k2_ * CaPrFluo)
Component reaction_constants
  values: k1 = 2.676e+14 second order rate constant, k1_ = 137 first order rate constant, k2 = 1.72e+13 second order rate constant, k2_ = 32.9 first order rate constant, k3 = 1.149e+13 second order rate constant, k3_ = 4216 first order rate constant, k4 = 1.149e+13 second order rate constant, k4_ = 15777 first order rate constant